diallyl trisulfide
organism not stated, Comparative Toxicogenomics Database, MeSH C042577

Interactions in context:
- diallyl trisulfide promotes the reaction [INS protein results in increased phosphorylation of MAPK1 protein] (PMID 22137902)
- diallyl trisulfide promotes the reaction [INS protein results in increased phosphorylation of MAPK3 protein] (PMID 22137902)

Effects on cell and tissue processes:
- diallyl trisulfide results in increased apoptotic process, in Bone and Bones, Cell Line, Tumor (PMID 23430952)
- diallyl trisulfide results in decreased positive regulation of cell population proliferation, in Esophagus, Cell Line, Tumor (PMID 25974998)
- diallyl trisulfide results in increased positive regulation of ERK1 and ERK2 cascade, in Esophagus, Cell Line, Tumor (PMID 25974998)
